Pathway: adenosylcobalamin biosynthesis
Organism: Methanococcus voltae (strain ATCC BAA-1334 / A3)

Class: Cofactor biosynthesis

Member: Putative cobalt transport protein CbiM, gene cbiM (Mvol_1622), UniProt D7DR00
  Location: Cell membrane; Multi-pass membrane protein
  Function: Part of the energy-coupling factor (ECF) transporter complex CbiMNOQ involved in cobalt import.
  Evidence for the pathway: by sequence model
